MNXR176579: citrate:N6-acetyl-N6-hydroxy-L-lysine ligase

Reaction: citrate (MNXM1107752) + N(6)-acetyl-N(6)-hydroxy-L-lysine (MNXM2135) + 2 ATP (MNXM3) + H2O (WATER) = 2 H(+) (MNXM1) + 2 ADP (MNXM40333) + N(2)-citryl-N(6)-acetyl-N(6)-hydroxy-L-lysine (MNXM62890) + 2 phosphate (MNXM9)
Mass and charge balanced.
Compounds:
- citrate (MNXM1107752; chebi:16947), C6H5O7, charge -3, SMILES O=C([O-])CC(O)(CC(=O)[O-])C(=O)[O-]
- N(6)-acetyl-N(6)-hydroxy-L-lysine (MNXM2135; chebi:58122), C8H16N2O4, charge 0, SMILES CC(=O)N(O)CCCC[C@H]([NH3+])C(=O)[O-]
- ATP (MNXM3; chebi:30616), C10H12N5O13P3, charge -4, SMILES NC1=NC=NC2=C1N=CN2[C@@H]1O[C@H](COP(=O)([O-])OP(=O)([O-])OP(=O)([O-])[O-])[C@@H](O)[C@H]1O
- H2O (WATER; mnx:WATER), H2O, charge 0, SMILES [H]O[H]
- H(+) (MNXM1; mnx:PROTON), H, charge 1, SMILES [H+]
- ADP (MNXM40333; chebi:456216), C10H12N5O10P2, charge -3, SMILES NC1=NC=NC2=C1N=CN2[C@@H]1O[C@H](COP(=O)([O-])OP(=O)([O-])[O-])[C@@H](O)[C@H]1O
- N(2)-citryl-N(6)-acetyl-N(6)-hydroxy-L-lysine (MNXM62890; chebi:63796), C14H19N2O10, charge -3, SMILES CC(=O)N(O)CCCC[C@H](NC(=O)CC(O)(CC(=O)[O-])C(=O)[O-])C(=O)[O-]
- phosphate (MNXM9; chebi:43474), HO4P, charge -2, SMILES [H]OP(=O)([O-])[O-]
EC numbers: 6.3.2.-

The same reaction in each source database:
- ModelSEED rxn23346 (citrate:N6-acetyl-N6-hydroxy-L-lysine ligase; RXN-13054.c): H2O + 2 ATP + Citrate + N6-Acetyl-N6-hydroxylysine = 2 ADP + 2 Phosphate + 2 H+ + N1-citryl-N6-acetyl-N6-hydroxy-L-lysine
